Curated chemical-gene interactions, Comparative Toxicogenomics Database
Organism: Homo sapiens

Interactions in context:
- the compound inhibits the reaction [SLC5A1 protein results in increased uptake of methylglucoside] (PMID 17495124)

Compound: luteolin 4'-O-glucoside (MeSH C120646)
